Dias2019 - GSM model of S. pneumoniae R6 (BioModels BIOMD0000001090): Glycerolipid metabolism
Organism: Streptococcus pneumoniae R6
7 reactions and 6 genes.

reaction | equation | compartment | EC | gene rule | PMID
R00847_C3_cytop: ATP+Glycerol=>ADP+sn-Glycerol3-phosphate | Glycerol + ATP => ADP + sn-Glycerol 3-phosphate | cytoplasmic | 2.7.1.30 | glpF or glpK | -
R09380_C3_cytop: Acyl-[acyl-carrierprotein]+sn-Glycerol3-phosphate=>1-Acyl-sn-glycerol3-phosphate+Acyl-carrierprotein | Acyl-[acyl-carrier protein] + sn-Glycerol 3-phosphate => Acyl-carrier protein + 1-Acyl-sn-glycerol 3-phosphate | cytoplasmic | 2.3.1.15 | - | -
R09381_C3_cytop: Acyl-[acyl-carrierprotein]+1-Acyl-sn-glycerol3-phosphate=>Acyl-carrierprotein+Phosphatidate | Acyl-[acyl-carrier protein] + 1-Acyl-sn-glycerol 3-phosphate => Acyl-carrier protein + Phosphatidate | cytoplasmic | 2.3.1.51 | - | -
R02239_C3_cytop: Phosphatidate+H2O=>1,2-Diacyl-sn-glycerol+Orthophosphate | H2O + Phosphatidate => 1,2-Diacyl-sn-glycerol + Orthophosphate | cytoplasmic | 3.1.3.4, 3.1.3.81 | spr1732 or spr0434 | -
R02240_C3_cytop: ATP+1,2-Diacyl-sn-glycerol=>ADP+Phosphatidate | 1,2-Diacyl-sn-glycerol + ATP => Phosphatidate + ADP | cytoplasmic | 2.7.1.107 | dgkA | -
R02689_C3_cytop: UDP-glucose+1,2-Diacyl-sn-glycerol=>UDP+3-D-Glucosyl-1,2-diacylglycerol | 1,2-Diacyl-sn-glycerol + UDP-glucose => 3-D-Glucosyl-1,2-diacylglycerol + UDP | cytoplasmic | 2.4.1.157 | spr0982 | -
R04377_C3_cytop: 3-D-Glucosyl-1,2-diacylglycerol+UDP-glucose=>Diglucosyl-diacylglycerol+UDP | UDP-glucose + 3-D-Glucosyl-1,2-diacylglycerol => Diglucosyl-diacylglycerol + UDP | cytoplasmic | - | - | -

Genes: glpF, glpK, dgkA, spr0982, spr1732, spr0434